(3R)-3-hydroxyacyl-[acyl-carrier protein]:UDP-3-O-[(3R)-3-hydroxyacyl]-alpha-D-glucosamine N-acyltransferase
KEGG reaction R12803

[Equation]
(3R)-3-Hydroxyacyl-[acyl-carrier protein] + UDP-3-O-[(3R)-3-hydroxyacyl]-alpha-D-glucosamine <=> UDP-2-N,3-O-bis[(3R)-3-hydroxyacyl]-alpha-D-glucosamine + Acyl-carrier protein

[Compounds]
* Acyl-carrier protein (C00229, HSR)
* (3R)-3-Hydroxyacyl-[acyl-carrier protein] (C01271, C3H4O2SR2)
* UDP-3-O-[(3R)-3-hydroxyacyl]-alpha-D-glucosamine (C22409, C18H28N3O18P2R)
* UDP-2-N,3-O-bis[(3R)-3-hydroxyacyl]-alpha-D-glucosamine (C22410, C21H31N3O20P2R2)

[Substrate-product pairs]
* UDP-3-O-[(3R)-3-hydroxyacyl]-alpha-D-glucosamine / UDP-2-N,3-O-bis[(3R)-3-hydroxyacyl]-alpha-D-glucosamine (RC00166)

[Enzymes]
* UDP-3-O-(3-hydroxyacyl)glucosamine N-acyltransferase (EC 2.3.1.191)
